Organism: Francisella tularensis subsp. holarctica (strain FTNF002-00 / FTA)

Sub-pathway: protoheme from protoporphyrin-IX
Step 1 of 1: Ferrochelatase, gene hemH (FTA_0870), UniProt A7NBJ3, EC 4.98.1.1
  heme b + 2 H(+) = protoporphyrin IX + Fe(2+) [RHEA:22584]
  Location: Cytoplasm
  Evidence for the pathway: by sequence model

Pathway: protoheme biosynthesis (porphyrin-containing compound metabolism) in Francisella tularensis subsp. holarctica (strain FTNF002-00 / FTA).
